Complex: ANPR-A receptor
Species: Homo sapiens
Database: CORUM
Description: ANPR-A receptor is preassociated as dimer or possibly as tetramer before binding of its agonist atrial natriuretic peptide (ANP) (PMID:1358197). Binding of ANP increases the dimerization of the receptor complex (PMID:16818377). ANPR-A receptor is activated in response to an increase in blood pressure (PMID:10894551; PMID:15117952).
Synonyms: NPR1 homodimer; Atrial natriuretic peptide receptor 1; ANP receptor
Functions: regulation of systemic arterial blood pressure by atrial natriuretic peptide; guanylate cyclase activity; receptor guanylyl cyclase signaling pathway; natriuretic peptide receptor activity; peptide hormone binding; ANPR-A receptor complex
Drugs: Nesiritide is the recombinant form of human natriuretic peptides B (BNP). Similarly to BNP, nesiritide binds to ANPR-A receptor to increase intracellular cGMP concentrations (PMID: 21901345).
Cell line: HEK-293 cells
Purification: coimmunoprecipitation; cross-linking study
Reference: PMID 1358197

Subunits (1):
- NPR1 (natriuretic peptide receptor 1): Atrial natriuretic peptide receptor 1
